RHEA:78491: CMP-5'-(3-aminopropyl)phosphonate + NADPH + O2 = CMP-5'-(N-hydroxy-3-aminopropyl)phosphonate + NADP(+) + H2O

Left side:
- CMP-5'-(3-aminopropyl)phosphonate [CMP-5'-(3-aminopropyl)phosphonate zwitterion]: CHEBI:229206; formula C12H21N4O10P2, charge -1; SMILES Nc1ccn([C@@H]2O[C@H](COP(=O)([O-])OP(=O)([O-])CCC[NH3+])[C@@H](O)[C@H]2O)c(=O)n1
- NADPH [NADPH(4−)]: CHEBI:57783; formula C21H26N7O17P3, charge -4; SMILES NC(=O)C1=CN([C@@H]2O[C@H](COP(=O)([O-])OP(=O)([O-])OC[C@H]3O[C@@H](n4cnc5c(N)ncnc54)[C@H](OP(=O)([O-])[O-])[C@@H]3O)[C@@H](O)[C@H]2O)C=CC1
- O2 [dioxygen]: CHEBI:15379; formula O2, charge 0; SMILES O=O
Right side:
- CMP-5'-(N-hydroxy-3-aminopropyl)phosphonate [CMP-5'-(N-hydroxy-3-aminopropyl)phosphonate(2−)]: CHEBI:229207; formula C12H20N4O11P2, charge -2; SMILES Nc1ccn([C@@H]2O[C@H](COP(=O)([O-])OP(=O)([O-])CCCNO)[C@@H](O)[C@H]2O)c(=O)n1
- NADP(+) [NADP(3−)]: CHEBI:58349; formula C21H25N7O17P3, charge -3; SMILES NC(=O)c1ccc[n+]([C@@H]2O[C@H](COP(=O)([O-])OP(=O)([O-])OC[C@H]3O[C@@H](n4cnc5c(N)ncnc54)[C@H](OP(=O)([O-])[O-])[C@@H]3O)[C@@H](O)[C@H]2O)c1
- H2O [water]: CHEBI:15377; formula H2O, charge 0; SMILES O
Reaction SMILES (left to right): NC1=NC(=O)N([C@@H]2O[C@H](COP(=O)([O-])OP(=O)([O-])CCC[NH3+])[C@@H](O)[C@H]2O)C=C1.NC(=O)C1=CN([C@@H]2O[C@H](COP(=O)([O-])OP(=O)([O-])OC[C@H]3O[C@@H](N4C=NC5=C4N=CN=C5N)[C@H](OP(=O)([O-])[O-])[C@@H]3O)[C@@H](O)[C@H]2O)C=CC1.O=O>>NC1=NC(=O)N([C@@H]2O[C@H](COP(=O)([O-])OP(=O)([O-])CCCNO)[C@@H](O)[C@H]2O)C=C1.NC(=O)C1=CC=C[N+]([C@@H]2O[C@H](COP(=O)([O-])OP(=O)([O-])OC[C@H]3O[C@@H](N4C=NC5=C4N=CN=C5N)[C@H](OP(=O)([O-])[O-])[C@@H]3O)[C@@H](O)[C@H]2O)=C1.[H]O[H]
Status: approved, chemically balanced.
Cross-references: MetaCyc RXN-15079

Enzymes curated in Swiss-Prot (1 proteins, 1 organisms):
- Streptomyces rubellomurinus (strain ATCC 31215): frbG, CMP-5'-(3-aminopropyl)phosphonate hydroxylase (Q0ZQ42; physiological direction left-to-right; experimental; PMID:20142041)

Literature: PMID:30681110, PMID:20142041
